UBE2E2: innate immunity interactions
Curated in InnateDB. Organism: Homo sapiens.

APP interacts with UBE2E2 (physical association). protein array, PMID 21832049
Phosphorylation of UBE2E2 by SRPK1 (phosphorylation reaction; SRPK1 as enzyme, UBE2E2 as enzyme target). protein kinase assay, PMID 23602568